OptFlux repository model Nmb_iTM560: Folate Metabolism
Organism: an organism that the file does not name
5 reactions and 4 genes.
The model file names no subsystems; reactions are grouped by the subsystem or pathway that their identifiers have in BiGG, VMH, KEGG or MetaCyc, so a group may be only a fragment of its pathway.

reaction | equation | compartment | EC | gene rule | PMID
DHNPA2 | Dihydroneopterin → 6-hydroxymethyl dihydropterin + Glycolaldehyde | cytosol | - | NMB1063 | -
GCALDD: Glycolaldehyde dehydrogenase | Glycolaldehyde + H2O + Nicotinamide adenine dinucleotide → Glycolate C2H3O3 + 2 H+ + Nicotinamide adenine dinucleotide - reduced | cytosol | 1.2.1.21 | NMB1968 | -
GLYCL: Glycine Cleavage System | Glycine + Nicotinamide adenine dinucleotide + 5,6,7,8-Tetrahydrofolate ⇌ CO2 + 5,10-Methylenetetrahydrofolate + Nicotinamide adenine dinucleotide - reduced + Ammonium | cytosol | 1.4.4.2, 1.8.1.4, 2.1.2.10 | NMB0574 | -
MTHFD: Methylenetetrahydrofolate dehydrogenase (NADP) | 5,10-Methylenetetrahydrofolate + Nicotinamide adenine dinucleotide phosphate ⇌ 5,10-Methenyltetrahydrofolate + Nicotinamide adenine dinucleotide phosphate - reduced | cytosol | 1.5.1.5 | NMB0943 | -
MTHFR2: 5,10-methylenetetrahydrofolate reductase (NADH) | 2 H+ + 5,10-Methylenetetrahydrofolate + Nicotinamide adenine dinucleotide - reduced + 1e-07 Flavin adenine dinucleotide oxidized → 5-Methyltetrahydrofolate + Nicotinamide adenine dinucleotide | cytosol | 1.5.1.20 | NMB0943 | -